Reaction: beta-D-glucose 1-phosphate (MNXM1106066) + glycerol (MNXM89612) = 2-O-(alpha-D-glucopyranosyl)glycerol (MNXM146345) + phosphate (MNXM9)
Mass and charge balanced.

The same reaction in each source database:
- KEGG: 2-O-(alpha-D-Glucopyranosyl)glycerol + Orthophosphate <=> beta-D-Glucose 1-phosphate + Glycerol
- MetaCyc: 2-O-(alpha-D-glucopyranosyl)glycerol + phosphate <=> beta-D-glucopyranose 1-phosphate + glycerol
- Rhea: 2-O-(alpha-D-glucopyranosyl)glycerol + phosphate = beta-D-glucose 1-phosphate + glycerol
- ModelSEED: Phosphate + 2-(alpha-D-glucopyranosyl)glycerol = Glycerol + beta-D-Glucose 1-phosphate

Names: 2-O-(alpha-D-glucopyranosyl)glycerol:phosphate beta-D-glucosyltransferase; 1,2-alpha-glucosylglycerol phosphorylase
EC numbers: 2.4.1.332 (1,2-alpha-glucosylglycerol phosphorylase)
Source identifiers: KEGG R11127, MetaCyc RXN-15619, Rhea 43060, ModelSEED rxn41375
MetaNetX MNXR114427
